Alpha-oxidation of phytanate

Organism: Homo sapiens
Source: Reactome R-HSA-389599; GO: fatty acid alpha-oxidation (GO:0001561)

Part of: Peroxisomal lipid metabolism

Phytanic acid arises through ruminant metabolism of chlorophyll and enters the human diet as a constituent of dairy products (Baxter 1968). It can act as an agonist for PPAR and other nuclear hormone receptors, but its normal role in human physiology, if any, is unclear. It is catabolized via a five-step alpha-oxidation reaction sequence that yields pristanoyl-CoA, which is turn is a substrate for beta-oxidation. These reactions take place in the peroxisomal matrix and their failure is associated with Refsum disease (Wanders et al. 2003).
References, PMID: 4177872, 12633678

Steps in order:

Step 1. PMP34-mediated exchange of cytosolic ATP for peroxisomal AMP
The peroxisomal membrane transport protein PMP34 mediates the exchange of adenine nucleotides between the cytosol and the peroxisomal matrix. The localization of PMP34 has been established by immunofluoresence studies (Wylin et al. 1998). The cloned human protein restores adenine nucleotide transport in yeast whose endogenous peroxisomal transporter has been disrupted, and has adenine nucleotide transport activity in reconstituted lipid vesicles in vitro (Visser et al. 2002), consistent with its hypothesized role in vivo (Wanders and Waterham 2006).
AMP [peroxisomal matrix] + ATP [cytosol] -> AMP [cytosol] + ATP(4-) [peroxisomal matrix]
Catalyst: SLC25A17 [peroxisomal membrane], adenine nucleotide transmembrane transporter activity
References, PMID: 9874197, 12445829, 16756494
Followed by: step 2, step 7

Step 2. phytanate + CoA-SH + ATP => phytanoyl-CoA + AMP + pyrophosphate
SLC27A2, also known as VLCS (very long chain acyl-CoA synthetase), associated with the inner surface of the peroxisomal membrane, cayalyzes the reaction of phytanate, CoA-SH, and ATP to form phytanoyl-CoA, AMP, and pyrophosphate (Steinberg et al. 1999).
CoA-SH + ATP(4-) + Phytanate -> AMP + PPi + Phytanoyl-CoA
Takes place in: peroxisomal matrix
Catalyst: SLC27A2 [peroxisomal membrane], phytanate-CoA ligase activity (EC 6.2.1.24)
Where:
  CoA-SH = coenzyme A(4-)
References, PMID: 10198260
Followed by: step 4, step 1

Step 3. PECR reduces 2E-phytenoyl-CoA to phytanoyl-CoA
PECR associated with the peroxisomal membrane catalyzes the NADPH-dependent reduction of 2E-phytenoyl-CoA to form phytanoyl-CoA (Das et al. 2000; Gloerich et al. 2006). The active form of the enzyme is inferred to be a homotetramer from unpublished data deposited in PDB (accession 1YXM). This reaction is part of the process by which dietary phytol, ultimately derived from chlorophyll, is catabolized (Van Veldhoven 2010).
H+ + NADPH + 2E-phytenoyl-CoA -> NADP+ + Phytanoyl-CoA
Takes place in: peroxisomal matrix
Catalyst: PECR tetramer [peroxisomal membrane], trans-2-enoyl-CoA reductase (NADPH) activity (EC 1.3.1.38)
Where:
  PECR tetramer = complex of 4 PECR
References, PMID: 20558530, 16546181, 10811639
Followed by: step 4

Step 4. phytanoyl-CoA + 2-oxoglutarate + O2 => 2-hydroxyphytanoyl-CoA + succinate + CO2
Peroxisomal phytanoyl-CoA dioxygenase catalyzes the reaction of phytanoyl-CoA, 2-oxoglutarate, and O2 to form 2-hydroxyphytanoyl-CoA, succinate, and CO2. The mature form of the enzyme lacks the first 30 amino acid residues of the full-length polypeptide and is complexed with Fe++. Mutations in this enzyme are the commonest cause of Refsum disease (Mukherji et al. 2001; McDonough et al. 2005).
Phytanoyl-CoA + 2OG + O2 -> CO2 + SUCCA + 3S2HPhy-CoA
Takes place in: peroxisomal matrix
Catalyst: PHYH:Fe++, phytanoyl-CoA dioxygenase activity (EC 1.14.11.18)
Where:
  2OG = 2-oxoglutarate(2-)
  SUCCA = succinate(2-)
  3S2HPhy-CoA = 2-hydroxyphytanoyl-CoA(4-)
  PHYH:Fe++ = complex of PHYH, Fe2+
References, PMID: 11555634, 16186124
Follows, from another pathway: isocitrate + NADP+ => 2-oxoglutarate + CO2 + NADPH + H+ (in NADPH regeneration)
Followed by: step 5

Step 5. 2-hydroxyphytanoyl-CoA => pristanal + formyl-CoA
Peroxisomal HACL1 catalyzes the reaction of 2-hydroxyphytanoyl-CoA to form pristanal and formyl-CoA. The active form of the enzyme is a homotetramer, with one Mg++ and one molecule of thiamin pyrophosphate bound to each monomer (Croes et al. 1997; Foulon et al. 1999).
3S2HPhy-CoA -> FOR-CoA + Pristanal
Takes place in: peroxisomal matrix
Catalyst: HACL1 tetramer, carbon-carbon lyase activity (EC 4.1)
Where:
  FOR-CoA = formyl-CoA(4-)
  HACL1 tetramer = complex of 4 HACL1 holoenzyme monomer
  HACL1 holoenzyme monomer = complex of TPP, Mg2+, HACL1
  TPP = thiamine(1+) diphosphate(3-)
References, PMID: 10468558, 9166898
Followed by: step 8, step 6

Step 6. ALDH3A2-2 oxidizes pristanal to pristanate
Peroxisomal ALDH3A2-2 (fatty aldehyde dehydrogenase family 3 member A2, isoform 2) catalyzes the NAD-dependent dehydrogenation of pristanal to form pristanate (Jansen et al. 2001; Kelson et al. 1997; Rizzo et al. 2001). Structural studies suggest that the enzyme is a homodimer (Keller et al. 2010), and expression studies of the homologous mouse proteins in cultured cells indicate that ALDH3A2 isoform 2 is localized to peroxisomes while isoform 1 is localized to the endoplasmic reticulum (Ashibe et al. 2007).
NAD + H2O + Pristanal -> 2 H+ + NADH + pristanate
Takes place in: peroxisomal matrix
Catalyst: ALDH3A2-2 dimer [peroxisomal membrane], aldehyde dehydrogenase (NAD+) activity (EC 1.2.1.3)
Where:
  ALDH3A2-2 dimer = complex of 2 ALDH3A2-2
References, PMID: 17510064, 11306053, 19965611, 9133646, 11341778
Followed by: step 7

Step 7. pristanate + CoA-SH + ATP => pristanoyl-CoA + AMP + pyrophosphate
VLCS (very long chain acyl-CoA synthetase), associated with the inner surface of the peroxisomal membrane, catalyzes the reaction of pristanate, CoA-SH and ATP to form pristanoyl-CoA, AMP and pyrophosphate (Steinberg et al. 1999).
CoA-SH + ATP(4-) + pristanate -> AMP + PPi + pristanoyl-CoA
Takes place in: peroxisomal matrix
Catalyst: SLC27A2 [peroxisomal membrane], pristanate-CoA ligase activity (EC 6.2.1)
References, PMID: 9662422, 10198260
Leads on, in another pathway, to: (2R)-pristanoyl-CoA => (2S)-pristanoyl-CoA (in Beta-oxidation of pristanoyl-CoA)

Step 8. formyl-CoA + H2O => formate + CoASH
Formyl-CoA formed during the alpha-oxidation of phytanoyl-CoA is spontaneously hydrolyzed to formate and CoASH (Croes et al. 1997).
FOR-CoA + H2O -> CoA-SH + HCOOH
Takes place in: peroxisomal matrix
Where:
  HCOOH = formate
References, PMID: 9166898

Participating genes (6): ALDH3A2, HACL1, PECR, PHYH, SLC25A17, SLC27A2